[Protein ADP-ribosylarginine] hydrolase (gene ADPRH, UniProt P54923, HMDBP12395); also called ADP-ribosylarginine hydrolase, ADP-ribose-L-arginine cleaving enzyme

Organism: Mus musculus
EC: 3.2.2.19
Specific function: Specifically acts as a arginine mono-ADP-ribosylhydrolase by mediating the removal of mono-ADP-ribose attached to arginine residues on proteins.
Domains: ADP_ribosyl_GH (PF03747)

Reactions:
Protein-N(omega)-(ADP-D-ribosyl)-L-arginine + Water = Adenosine diphosphate ribose + protein-L-arginine (experimental data)

Gene Ontology:
Biological process: protein de-ADP-ribosylation; cellular protein modification process
Cellular component: cytosol; extracellular space
Molecular function: magnesium ion binding; ADP-ribosylarginine hydrolase activity; potassium ion binding

References:
PMID 15489334, PMID 8349667, PMID 21183079, PMID 15893437